Phosphatidylserine synthase 2 (PTDSS2, UniProt Q9BVG9)

Organism: Homo sapiens
EC: 2.7.8.29

Function
Catalyzes a base-exchange reaction in which the polar head group of phosphatidylethanolamine (PE) or phosphatidylcholine (PC) is replaced by L-serine. PTDSS2 is specific for phosphatatidylethanolamine and does not act on phosphatidylcholine.

Reactions catalysed
PE(16:0/16:0) => PS(16:0/16:0)